Curated chemical-gene interactions, Comparative Toxicogenomics Database
Organism: Chlorocebus aethiops

Effects on cell and tissue processes:
- the compound affects ATP metabolic process, in COS Cells (PMID 32949729)
- [the compound affects ATP metabolic process] which results in decreased abundance of Adenosine Triphosphate, in COS Cells (PMID 32949729)
- the compound results in increased negative regulation of cell population proliferation, in COS Cells (PMID 32949729)

Compound: Propylthiouracil (MeSH D011441)
